MNXR180357: TR_met596_c_r

Reaction: campest-4-en-3-one (MNXM735332) [side 1] = campest-4-en-3-one (MNXM735332) [side 2]
Mass and charge balanced. Transport between compartments.
Compounds:
- campest-4-en-3-one (MNXM735332; chebi:18534), C28H46O, charge 0, SMILES CC(C)[C@H](C)CC[C@@H](C)[C@H]1CC[C@H]2[C@@H]3CCC4=CC(=O)CC[C@]4(C)[C@H]3CC[C@]12C

The same reaction in each source database:
- ModelSEED rxn33677 (TR_met596_c_r): Campest-4-en-3-one [inside] = Campest-4-en-3-one [outside]
